MNXR107123: butanoate:NAD+ delta2-oxidoreductase

Reaction: NADH (MNXM10) + (2E)-2-butenoate (MNXM1107967) + H(+) (MNXM1) = butanoate (MNXM458) + NAD(+) (MNXM8)
Mass and charge balanced.
EC numbers: 1.3.1.31 (2-enoate reductase)

The same reaction in each source database:
- KEGG R01689 (butanoate:NAD+ delta2-oxidoreductase): Butanoic acid + NAD+ <=> 2-Butenoate + NADH + H+
- MetaCyc 2-ENOATE-REDUCTASE-RXN: butanoate + NAD+ <= crotonate + NADH + H+
- Rhea 10200: butanoate + NAD(+) = (2E)-2-butenoate + NADH + H(+)
- ModelSEED rxn01237 (butanoate:NAD+ delta2-oxidoreductase; 2-enoate reductase; R01689; enoate reductase): NAD + Butyrate = NADH + H+ + 2-Butenoate
